ADAM22: pathway-derived functional interactions
Reactome functional interaction network. Organism: Homo sapiens.

- ADAM22 is functionally linked, without direction, to [same complex, shared input] ADAM23, LGI1, LGI2, LGI3, LGI4.
- ADAM22 is functionally linked, without direction, to [same complex] CACNG2, CACNG3, CACNG4, CACNG8, DLG4.